Halide (cpd11684) in ModelSEED biochemistry

formula R, charge 0; SMILES *

Synonyms: HX; Halide-Anions; Halo acid; Hydrogen halide; a halide

KEGG C00462; MetaCyc HX, Halide-Anions

Formed in:
- H2O + Haloacetate <=> 2 H+ + Glycolate + Halide (rxn06154, EC 3.8.1.3)
- H2O + 1-Haloalkane <=> H+ + 1-Alcohol + Halide (rxn06155, EC 3.8.1.5)
- H2O + (S)-2-Haloacid <=> H+ + Halide + (R)-2-Hydroxyacid (rxn06500, EC 3.8.1.10, 3.8.1.2)
- H2O + (R)-2-Haloacid <=> H+ + Halide + (S)-2-Hydroxyacid (rxn07231, EC 3.8.1.10, 3.8.1.9)
- H2O + (S)-2-Haloacid <=> H+ + Halide + (S)-2-Hydroxyacid (rxn07232, EC 3.8.1.11)
- H2O + (R)-2-Haloacid <=> H+ + Halide + (R)-2-Hydroxyacid (rxn07233, EC 3.8.1.11)
- GSH + RX <=> H+ + Halide + S-Substituted-Glutathione (rxn19876, EC 2.5.1.18)
- GSH + RX <=> H+ + Halide + R-S-Glutathione (rxn39402)
- H2O + R-2-Haloacids <=> H+ + Halide + (R)-2-Hydroxyacid (rxn42113, EC 3.8.1.11)
- H2O + S-2-Haloacids <=> H+ + Halide + (R)-2-Hydroxyacid (rxn42567, EC 3.8.1.10)
- H2O + S-2-Haloacids <=> H+ + Halide + S-2-Hydroxyacids1 (rxn43682)
- H2O + R-2-Haloacids <=> H+ + Halide + S-2-Hydroxyacids1 (rxn44851, EC 3.8.1.9)
- H2O + Haloacetates <=> 2 H+ + Glycolate + Halide (rxn45767)
- H2O + 1-Haloalkanes <=> H+ + Halide + Primary-Alcohols (rxn47154)
- NADH + O2 + H+ + 2-Halobenzoate <=> NAD + CO2 + Catechol + Halide (rxn48033)